# Tbl1x (transducin beta like 1 X-linked)

Organism: Mus musculus
Source: UbiBrowser, known E3 ligase substrates

E3 family: F-box

Substrates (1):
- Ctnnb1 (catenin beta 1): PMID 22199232
